Organism: Homo sapiens
Source: TRRUST v2
Content: regulatory links found by sentence-based text mining and checked by hand

Activated targets (10):
- ABCB1 (ATP binding cassette subfamily B member 1): PMID 20713551
- ACAN (aggrecan): PMID 21337390
- CFLAR (CASP8 and FADD like apoptosis regulator): PMID 22483777
- ESRRG (estrogen related receptor gamma): PMID 19690166
- HIF1A (hypoxia inducible factor 1 subunit alpha): PMID 22245592
- HSF1 (heat shock transcription factor 1): PMID 23349863, 19229036
- HYOU1 (hypoxia up-regulated 1): PMID 22564731
- MCL1 (MCL1 apoptosis regulator, BCL2 family member): PMID 22483777
- NBN (nibrin): PMID 18692496
- PER1 (period circadian regulator 1): PMID 22149272

Repressed targets (26):
- ADAMTS5 (ADAM metallopeptidase with thrombospondin type 1 motif 5): PMID 21337390
- BCL11A (BCL11 transcription factor A): PMID 15639232
- CCAR2 (cell cycle and apoptosis regulator 2): PMID 23892437
- CCND1 (cyclin D1): PMID 21474819
- CDH1 (cadherin 1): PMID 21640770, 22249256
- CDKN1A (cyclin dependent kinase inhibitor 1A): PMID 15130752, 21719763, 23474493
- CFH (complement factor H): PMID 17558024
- COL10A1 (collagen type X alpha 1 chain): PMID 21337390
- COL1A2 (collagen type I alpha 2 chain): PMID 23079621
- CTNNB1 (catenin beta 1): PMID 22245592
- DLL4 (delta like canonical Notch ligand 4): PMID 20631301
- EGLN1 (egl-9 family hypoxia inducible factor 1): PMID 22245592
- EZH2 (enhancer of zeste 2 polycomb repressive complex 2 subunit): PMID 21703114
- FOXO3 (forkhead box O3): PMID 17558024, 21841822
- HBE1 (hemoglobin subunit epsilon 1): PMID 22328728
- ICAM1 (intercellular adhesion molecule 1): PMID 23238746
- MMP9 (matrix metallopeptidase 9): PMID 19376817, 21474819
- MYC (MYC proto-oncogene, bHLH transcription factor): PMID 22245592, 22483777
- NOTCH1 (notch receptor 1): PMID 23028940
- NQO1 (NAD(P)H quinone dehydrogenase 1): PMID 20623181
- PAX6 (paired box 6): PMID 20631301
- PPARG (peroxisome proliferator activated receptor gamma): PMID 15850715
- TBX3 (T-box transcription factor 3): PMID 20631301
- TNFRSF10B (TNF receptor superfamily member 10b): PMID 22483777
- WRN (WRN RecQ like helicase): PMID 17996922
- XPC (XPC complex subunit, DNA damage recognition and repair factor): PMID 21149730

Targets reported both ways (1):
- TP53 (tumor protein p53): PMID 23661372, 15130752, 15632193

Targets, direction not stated (11):
- FOXP3 (forkhead box P3): PMID 21533107
- HIC1 (HIC ZBTB transcriptional repressor 1): PMID 22510409
- HSPA4 (heat shock protein family A (Hsp70) member 4): PMID 23349863
- IL1B (interleukin 1 beta): PMID 21245135
- LIN28A (lin-28 RNA binding posttranscriptional regulator A): PMID 24631505
- NDRG1 (N-myc downstream regulated 1): PMID 16314423
- SELE (selectin E): PMID 21810449
- SHC1 (SHC adaptor protein 1): PMID 21778425
- TERT (telomerase reverse transcriptase): PMID 24416313
- TNF (tumor necrosis factor): PMID 21245135
- TP73 (tumor protein p73): PMID 19188449

Transcription factor: SIRT1 (sirtuin 1)
